Activation, estrogen receptor alpha leads to Decreased, Gonadotropins
Key event relationship 2666, AOP-Wiki
Upstream event: Activation, estrogen receptor alpha
Downstream event: Decreased, Gonadotropins

Part of:
- Estrogen Receptor Alpha Agonism leads to Impaired Reproduction (AOP 445)

Evidence collection:
The majority of papers used in evidence supporting the key event relationship were found through AbstractSifter, a Microsoft Excel-based application that extracts papers from PubMed. AbstractSifter ranks abstracts based on their relevance through key search and filter terms. Initial papers were found through the search engine, Google Scholar, utilizing the search terms “Kisspeptin” and “estrogen”. This search yielded 11600 search results but only papers found on the first page of results were further examined. These papers were used to help curate search and filter terms used in Abstract Sifter. An additional search using CSU Long Beach’s One Search engine with key terms “GPR54” and “Kisspeptin” was also done in support of further curating search and filter terms for Abstractsifter. In this search, 3395 papers were initially found and only papers on the first page of the search were initially read. In AbstractSifter, 2 different searches were done to curate a subset of 71 papers. Search terms for the 2 searches included “kisspeptin AND GPR54” and “danio rerio AND kisspeptin” which yielded an initial set of 521 and 60 results respectively. Filter terms for the 2 searches included “estr AND LH” and “estr” which yielded 58 and 13 papers. Additional sources used towards the weight of evidence were found through sources in papers curated in the AbstractSifter search.